Kinetic measurements of one enzymatic reaction
Homo sapiens: tryptophan 2,3-dioxygenase (EC 1.13.11.11), TDO2 (P48775). Source: Hypertryptophanemia due to tryptophan 2,3-dioxygenase deficiency (PMID 28285122).
  - forward direction

Reaction: Fe2+ + Heme + Tryptophan 2,3-dioxygenase + alpha-Methyltryptophan <-> Enzyme-ferrous Fe(II) heme-Tryptophan complex (SABIO-RK)